MNXR172527: beta-glucosidase

Reaction: hydrolyzed GLLG (MNXM1099977) = GLLG (MNXM1099978) + H2O (WATER)
Not balanced or not checked.
EC numbers: 3.2.1.21 (beta-glucosidase)

The same reaction in each source database:
- SABIO-RK 14693: H2O + GLLG = hydrolyzed GLLG
